EC 3.5.5.1: nitrilase (BRENDA) (part 3 of 8)
Reaction: A nitrile + 2 H2O = a carboxylate + NH3

Wu, S.; Fogiel, A.J.; Petrillo, K.L.; Jackson, R.E.; Parker, K.N.; DiCosimo, R.; Ben-Bassat, A.; OKeefe, D.P.; Payne, M.S. Protein engineering of nitrilase for chemoenzymatic production of glycolic acid (2007), Biotechnol. Bioeng., 99, 717-720.
Organisms: Acidovorax facilis, Acidovorax facilis 72W
Substrates and products: benzonitrile + 2 H2O -> benzoic acid + NH3 [Acidovorax facilis, Acidovorax facilis 72W]; glycolonitrile + H2O -> ammonium glycolate + ? [Acidovorax facilis, Acidovorax facilis 72W]
Variants: F168I/L201E (4.6fold increased specific activity compared to the wild type enzyme) [Acidovorax facilis]; F168K (3.1fold increased specific activity compared to the wild type enzyme) [Acidovorax facilis]; F168M (3fold increased specific activity compared to the wild type enzyme) [Acidovorax facilis]; F168T (1.7fold increased specific activity compared to the wild type enzyme) [Acidovorax facilis]; F168T/L201Q (3.1fold increased specific activity compared to the wild type enzyme) [Acidovorax facilis]; F168V (4.1fold increased specific activity compared to the wild type enzyme) [Acidovorax facilis]; F168V/L201N (15.3fold increased specific activity compared to the wild type enzyme) [Acidovorax facilis]; L201A (1.9fold increased specific activity compared to the wild type enzyme) [Acidovorax facilis]; L201G (1.5fold increased specific activity compared to the wild type enzyme) [Acidovorax facilis]; L201H (2.7fold increased specific activity compared to the wild type enzyme) [Acidovorax facilis]; L201K (3.5fold increased specific activity compared to the wild type enzyme) [Acidovorax facilis]; L201N (5.5fold increased specific activity compared to the wild type enzyme) [Acidovorax facilis]; L201Q (4.9fold increased specific activity compared to the wild type enzyme) [Acidovorax facilis]; L201S (2.2fold increased specific activity compared to the wild type enzyme) [Acidovorax facilis]; L201T (2fold increased specific activity compared to the wild type enzyme) [Acidovorax facilis]

Vejvoda, V.; Sveda, O.; Kaplan, O.; Prikrylova, V.; Elisakova, V.; Himl, M.; Kubac, D.; Pelantova, H.; Kuzma, M.; Kren, V.; Martinkova, L. Biotransformation of heterocyclic dinitriles by Rhodococcus erythropolis and fungal nitrilases (2007), Biotechnol. Lett., 29, 1119-1124.
Organisms: Fusarium solani
Substrates and products: 2,4-pyridinedicarbonitrile + H2O -> 2-cyanopyridine-4-carboxylic acid + NH3 (7% activity compared to benzonitrile); 2,6-pyridinedicarbonitrile + H2O -> 6-cyanopyridine-2-carboxylic acid + NH3 (5% activity compared to benzonitrile); benzonitrile + 2 H2O -> benzoic acid + NH3 (100% activity); does not hydrolyze 3,4-pyridinedicarbonitrile and 2,3-pyrazinedicarbonitrile

Singh, R.; Sharma, R.; Tewari, N.; Tewari, N.; Rawat, D.S. Nitrilase and its application as a green catalyst (2006), Chem. Biodivers., 3, 1279-1287.
Organisms: Acidovorax facilis, Acidovorax facilis 72W, Acinetobacter sp., Acinetobacter sp. AK226, Aeribacillus pallidus, Aeribacillus pallidus Dac521, Arabidopsis thaliana, Bacillus sp. (in: Bacteria), Bacillus sp. (in: Bacteria) OxB-1, Comamonas testosteroni, Fusarium oxysporum, Fusarium solani, Fusarium solani IMI196840, Hordeum vulgare, Klebsiella pneumoniae, Penicillium multicolor, Rhodococcus rhodochrous K22, Alcaligenes faecalis, Pseudomonas sp., Rhodococcus rhodochrous, Rhodococcus sp.
Protein: strain ATCC 8750 [Alcaligenes faecalis]; strain DSM 7155 [Pseudomonas sp.]; strains PA-34 and JI [Rhodococcus rhodochrous]; strains NCIB11215, ATCC39484, and NCIB11216 [Rhodococcus sp.]
Substrates and products: (E/Z)-2-methylbut-2-enenitrile + H2O -> (E)-2-methylbut-2-enoic acid + NH3 [Rhodococcus rhodochrous, Comamonas testosteroni, Acidovorax facilis, Rhodococcus rhodochrous K22, Acidovorax facilis 72W]; 2-methylglutaronitrile + 2 H2O -> 4-cyanopentanoic acid + NH3 [Rhodococcus rhodochrous, Rhodococcus rhodochrous K22]; 3-hydroxyglutaronitrile + 2 H2O -> (R)-3-hydroxy-4-cyanobutanoic acid + NH3 [Rhodococcus rhodochrous]; 3-phenylpropanenitrile + H2O -> phenylacetic acid + NH3 [Arabidopsis thaliana, Rhodococcus rhodochrous]; 3-trans-[(5S,6R)-5,6-dihydroxycyclohexa-1,3-dienyl]prop-2-enenitrile + H2O -> (2E)-3-[(5S,6R)-5,6-dihydroxycyclohexa-1,3-dien-1-yl]prop-2-enoic acid + NH3 [Arabidopsis thaliana, Rhodococcus rhodochrous, Rhodococcus sp.]; benzonitrile + 2 H2O -> benzoic acid + NH3 [Hordeum vulgare, Rhodococcus rhodochrous, Pseudomonas sp., Klebsiella pneumoniae, Bacillus sp. (in: Bacteria), Rhodococcus sp., Acinetobacter sp., Fusarium solani, Fusarium oxysporum, Penicillium multicolor, Aeribacillus pallidus, Fusarium solani IMI196840, Acinetobacter sp. AK226, Bacillus sp. (in: Bacteria) OxB-1, Rhodococcus rhodochrous K22, Aeribacillus pallidus Dac521]; cis-5,6-dihydroxy-cyclohexa-1,3-diene-1-carbonitrile + H2O -> (5R,6S)-5,6-dihydroxycyclohexa-1,3-diene-1-carboxylic acid + NH3 [Rhodococcus rhodochrous, Rhodococcus sp.]; indole-3-acetonitrile + H2O -> indole-3-acetic acid + NH3 (the reaction is catalyzed by the branch 1 of the nitrilase superfamily) [Rhodococcus rhodochrous, Rhodococcus rhodochrous K22]; mandelonitrile + 2 H2O -> (R)-mandelic acid + NH3 [Alcaligenes faecalis, Rhodococcus rhodochrous, Rhodococcus rhodochrous K22]; does not convert cis-5,6-dihydroxy-cyclohexa-1,3-diene-1-carbonitrile [Arabidopsis thaliana]
Application: synthesis (attractive as green, mild, and selective catalysts for setting stereogenic centers in fine-chemical synthesis and enantiospecific synthesis of a variety of carboxylic acid derivatives) [Alcaligenes faecalis, Hordeum vulgare, Arabidopsis thaliana, Rhodococcus rhodochrous, Pseudomonas sp., Klebsiella pneumoniae, Bacillus sp. (in: Bacteria), Comamonas testosteroni, Rhodococcus sp., Acinetobacter sp., Acidovorax facilis, Fusarium solani, Fusarium oxysporum, Penicillium multicolor, Aeribacillus pallidus]
Names used: NIT1 [Arabidopsis thaliana]; NIT2 [Arabidopsis thaliana]; NIT3 [Arabidopsis thaliana]

He, Y.C.; Xu, J.H.; Xu, Y.; Ouyang, L.M.; Pan, J. Biocatalytic synthesis of (R)-(-)-mandelic acid from racemic mandelonitrile by a newly isolated nitrilase-producer Alcaligenes sp. ECU0401 (2007), Chin. Chem. Lett., 18, 677-680.
Organisms: Alcaligenes sp., Alcaligenes sp. ECU0401
Substrates and products: 2 (R,S)-mandelonitrile + 2 H2O -> (R)-(-)-mandelic acid + (S)-mandelonitrile [Alcaligenes sp., Alcaligenes sp. ECU0401]

Rustler, S.; Mueller, A.; Windeisen, V.; Chmura, A.; Fernandes, B.C.; Kiziak, C.; Stolz, A. Conversion of mandelonitrile and phenylglycinenitrile by recombinant E. coli cells synthesizing a nitrilase from Pseudomonas fluorescens EBC191 (2007), Enzyme Microb. Technol., 40, 598-606.
Organisms: Pseudomonas fluorescens, Pseudomonas fluorescens EBC191
Substrates and products: mandelonitrile + 2 H2O -> mandelic acid + NH3 [Pseudomonas fluorescens, Pseudomonas fluorescens EBC191]; phenylglycinonitrile + H2O -> phenylglycine + NH3 [Pseudomonas fluorescens, Pseudomonas fluorescens EBC191]
pH optimum: 5 [Pseudomonas fluorescens]
Cloning: expressed in Escherichia coli strain JM109(pIK9) [Pseudomonas fluorescens]

Mukherjee, C.; Zhu, D.; Biehl, E.R.; Hua, L. Exploring the synthetic applicability of a cyanobacterium nitrilase as catalyst for nitrile hydrolysis (2006), Eur. J. Org. Chem., 23, 5238-5242.
Organisms: Synechocystis sp.
Protein: strain PCC 6803
Substrates and products: (methylthio)acetonitrile + H2O -> (methylthio)acetic acid + NH3; 2 phenylacetonitrile + H2O -> 2-phenylacetate + NH3; 2-phenylpropionitrile + 2 H2O -> 2-phenylpropionic acid + NH3; 3-phenylpropionitrile + H2O -> 3-phenylpropionic acid + NH3; 4-phenylbutyronitrile + H2O -> 4-phenylbutyric acid + NH3; benzonitrile + 2 H2O -> benzoic acid + NH3; mandelonitrile + 2 H2O -> mandelic acid + NH3; does not convert 2-phenylbutyronitrile
Cloning: expressed in Escherichia coli
Purification: ammonium sulfate precipitation and gel filtration

Thuku, R.N.; Weber, B.W.; Varsani, A.; Sewell, B.T. Post-translational cleavage of recombinantly expressed nitrilase from Rhodococcus rhodochrous J1 yields a stable, active helical form (2007), FEBS J., 274, 2099-2108.
Organisms: Rhodococcus rhodochrous, Rhodococcus rhodochrous J1
Substrates and products: benzonitrile + 2 H2O -> benzoic acid + NH3 [Rhodococcus rhodochrous, Rhodococcus rhodochrous J1]
Post-translational modification: proteolytic modification (the recombinant enzyme undergoes posttranslational cleavage at approximately residue 327, resulting in the formation of active, helical homo-oligomers) [Rhodococcus rhodochrous]
Subunits: dimer (2 * 36500, inactive enzyme, reducing SDS-PAGE) [Rhodococcus rhodochrous]; homododecamer (12 * 40000, active enzyme form, gel filtration) [Rhodococcus rhodochrous]
Molecular weight: 36500 Da (2 * 36500, inactive enzyme, reducing SDS-PAGE) [Rhodococcus rhodochrous]; 40000 Da (12 * 40000, active enzyme form, gel filtration) [Rhodococcus rhodochrous]; 480000 Da (gel filtration) [Rhodococcus rhodochrous]
Cloning: expressed in Escherichia coli strain BL21 (DE3) pLysS cells [Rhodococcus rhodochrous]
Purification: Q-Sepharose column chromatography and Sephacryl S-400 gel filtration [Rhodococcus rhodochrous]

Kriechbaumer, V.; Park, W.J.; Piotrowski, M.; Meeley, R.B.; Gierl, A.; Glawischnig, E. Maize nitrilases have a dual role in auxin homeostasis and beta-cyanoalanine hydrolysis (2007), J. Exp. Bot., 58, 4225-4233.
Organisms: Zea mays
Protein: line B73
Substrates and products: indole-3-acetonitrile + H2O -> indole-3-acetic acid + NH3 (preferred substrate of NIT2); NIT2 does not use 3-cyano-L-alanine as a substrate, however, turnover of 3-cyano-L-alanine function is acquired when NIT2 forms heteromers with the homologue NIT1
Activators (+): indole-3-acetonitrile (induces protein expression); a 2fold induction by light is observed
Inhibitors (-): jasmonic acid (application of jasmonic acid represses protein expression); gibberellic acid, kinetin, abscisic acid, or epi-brassinolide have no obvious influence on activity
KM: 0.9 mM for indole-3-acetonitrile
kcat: 0.13 s-1 for indole-3-acetonitrile
Source tissue: root
Purification: Ni-NTA agarose column chromatography and HiLoad 16/60 Superdex 200 gel filtration
Names used: NIT2

Yazbeck, D.R.; Durao, P.J.; Xie, Z.; Tao, J. A metal ion-based method for the screening of nitrilases (2006), J. Mol. Catal. B, 39, 156-159.
Organisms: Arabidopsis thaliana
Substrates and products: (3S)-isobutylsuccinonitrile + H2O -> (3S)-3-cyano-5-methyl hexanoic acid (specific for the (3S)-isomer); hydrocinnamonitrile + H2O -> hydrocinnamic acid + NH3
Cloning: expressed in Escherichia coli
Names used: Nit06; NIT1; Nit102; nitrilase 1

Xie, Z.; Feng, J.; Garcia, E.; Bernett, M.; Yazbeck, D.; Tao, J. Cloning and optimization of a nitrilase for the synthesis of (3S)-3-cyano-5-methyl hexanoic acid (2006), J. Mol. Catal. B, 41, 75-80.
Organisms: Arabidopsis thaliana
Substrates and products: (3S)-isobutylsuccinonitrile + H2O specific for the (3S)-isomer; products: (3S)-3-cyano-5-methyl hexanoic acid
Variants: A200G 37% increased activity compared to the wild type enzyme; C236S mutant has a nearly 3fold increase in reactivity; H101Q/C239S/D246E 47% increased activity compared to the wild type enzyme; I29L 113% increased activity compared to the wild type enzyme; P172S/C236S/V291I 84% increased activity compared to the wild type enzyme; R89S/G179G 89% increased activity compared to the wild type enzyme; T28S 30% increased activity compared to the wild type enzyme
Subunits: dodecamer gel filtration
Molecular weight: 440000 gel filtration
Cloning: expressed in Escherichia coli strains BL21 (DE3), BRLplys (DE3), Rosetta (DE3), and Tuner (DE3)
Purification: Ni-NTA resin chromatography and Superdex 75 gel filtration
Names used: NIT1

Vejvoda, V.; Kaplan, O.; Bezouska, K.; Pompach, P.; Sulc, M.; Cantarella, M.; Benada, O.; Uhnakova, B.; Rinagelova, A.; Lutz-Wahl, S.; Fischer, L.; Kren, V.; Martinkova, L. Purification and characterization of a nitrilase from Fusarium solani O1 (2008), J. Mol. Catal. B, 50, 99-106.
Organisms: Fusarium solani, Fusarium solani O1
Substrates and products: 3-chlorobenzonitrile + H2O -> 3-chlorobenzoic acid + NH3 (87% activity compared to benzonitrile) [Fusarium solani, Fusarium solani O1]; 3-cyanopyridine + 2 H2O -> 3-pyridinecarboxylic acid + NH3 (28% activity compared to benzonitrile) [Fusarium solani]; 3-hydroxybenzonitrile + H2O -> 3-hydroxybenzoic acid + NH3 (80% activity compared to benzonitrile) [Fusarium solani]; 3-tolunitrile + H2O -> 3-methylbenzoate + NH3 (33% activity compared to benzonitrile) [Fusarium solani]; 4-aminobenzonitrile + H2O -> 4-aminobenzoic acid + NH3 (7% activity compared to benzonitrile) [Fusarium solani]; 4-chlorobenzonitrile + H2O -> 4-chlorobenzoic acid + NH3 (40% activity compared to benzonitrile) [Fusarium solani, Fusarium solani O1]; 4-cyanopyridine + 2 H2O -> 4-pyridinecarboxylic acid + NH3 (130% activity compared to benzonitrile) [Fusarium solani, Fusarium solani O1]; 4-hydroxybenzonitrile + H2O -> 4-hydroxybenzoic acid + NH3 (3% activity compared to benzonitrile) [Fusarium solani]; 4-tolunitrile + H2O -> 4-methylbenzoate + NH3 (16% activity compared to benzonitrile) [Fusarium solani]; benzonitrile + 2 H2O -> benzoic acid + NH3 (100% activity) [Fusarium solani, Fusarium solani O1]; butyronitrile + H2O -> butyric acid + NH3 (20% activity compared to benzonitrile) [Fusarium solani]; isobutyronitrile + H2O -> isobutyric acid + NH3 (4% activity compared to benzonitrile) [Fusarium solani]; lactonitrile + H2O -> lactic acid + NH3 (4% activity compared to benzonitrile) [Fusarium solani]; methacrylonitrile + H2O -> methylacrylic acid + NH3 (14% activity compared to benzonitrile) [Fusarium solani, Fusarium solani O1]; propionitrile + H2O -> propionic acid + NH3 (18% activity compared to benzonitrile) [Fusarium solani]; valeronitrile + H2O -> valeric acid + NH3 (26% activity compared to benzonitrile) [Fusarium solani]
Metals and ions: Cr3+ (4% increased activity at 1 mM) [Fusarium solani]
Inhibitors (-): Ag+ (1.5% residual activity at 1 mM) [Fusarium solani]; Al3+ (0.3% residual activity at 5 mM) [Fusarium solani]; Co2+ (46.3% residual activity at 5 mM) [Fusarium solani]; Cu2+ (13.4% residual activity at 1 mM) [Fusarium solani]; dithiothreitol (55% residual activity at 1 mM) [Fusarium solani]; EDTA (87% residual activity at 1 mM) [Fusarium solani]; Fe3+ (5% residual activity at 5 mM) [Fusarium solani]; Hg2+ (complete loss of activity at 1 mM) [Fusarium solani]; iodoacetamide (5% residual activity at 4.6 mM) [Fusarium solani]; Mg2+ (46% residual activity at 5 mM) [Fusarium solani]; NaN3 (38% residual activity at 5 mM) [Fusarium solani]; Ni2+ (7% residual activity at 5 mM) [Fusarium solani]; p-hydroxymercuribenzoate (12% residual activity at 1 mM) [Fusarium solani]; Pb2+ (6% residual activity at 1 mM) [Fusarium solani]; Zn2+ (6% residual activity at 5 mM) [Fusarium solani]
KM: 1.4 mM for 4-cyanopyridine [Fusarium solani]; 1.5 mM for Benzonitrile [Fusarium solani]; 3.2 mM for 3-Cyanopyridine [Fusarium solani]
Source tissue: mycelium [Fusarium solani]
Subunits: multimer (x * 40000, gel filtration) [Fusarium solani]
Molecular weight: 40000 Da (x * 40000, gel filtration) [Fusarium solani]; 580000 Da (gel filtration) [Fusarium solani]
pH optimum: 8 [Fusarium solani]
pH range: 5-10 [Fusarium solani]
Temperature optimum: 40-45 °C [Fusarium solani]
pH stability: 5-11 (the enzyme shows 5%, 39% and 29% of the maximum activity at pH 5, 6 and 10, respectively, and it is nearly inactive at pH 11) [Fusarium solani]
Thermal stability: 35-55 °C (the nitrilase half-life is 277 min and 10.5 h at 35°C and 45°C, respectively, the enzyme is active at up to 50°C, the enzyme shows only traces of activity at 55°C) [Fusarium solani]
Storage: -18°C, in presence of 2% (w/v) sucrose as a stabilizer, 2 months, 8% loss of activity [Fusarium solani]; -80°C, in presence of 2% (w/v) sucrose as a stabilizer, 2 months, no significant loss of activity [Fusarium solani]
Organic solvents: 2-propanol (the enzyme shows more than 30% of the control activity with 5% 2-propanol) [Fusarium solani]; Acetone (the enzyme shows more than 30% of the control activity with 5% acetone) [Fusarium solani]; acetonitrile (the enzyme shows more than 30% of the control activity with 5% acetonitrile) [Fusarium solani]; dichloromethane (the enzyme shows more than 30% of the control activity with 5% dichloromethane) [Fusarium solani]; dimethylsulfoxide (the enzyme shows more than 30% of the control activity with 5-10% of dimethylsulfoxide) [Fusarium solani]; Ethanol (more than half of activity is preserved at up to 15% of ethanol) [Fusarium solani]; Ethyl acetate (the enzyme shows more than 30% of the control activity with 5% ethyl acetate) [Fusarium solani]; Methanol (the enzyme shows more than 30% of the control activity with 5-10% of methanol) [Fusarium solani]; n-heptane (more than half of activity is preserved at up to 50% of n-heptane) [Fusarium solani]; n-hexane (more than half of activity is preserved at up to 50% of n-hexane) [Fusarium solani]; toluene (the enzyme shows more than 30% of the control activity with 5-10% of toluene) [Fusarium solani]; xylene (more than half of activity is preserved at up to 15% of xylene, the enzyme shows more than 30% of the control activity with 5-10% of xylene) [Fusarium solani]
Purification: Hi-Prep 16/10 Phenyl FF column chromatography, Q Sepharose column chromatography, Sephacryl S-200 gel filtration, and Superdex 200 gel filtration [Fusarium solani]

Ishikawa, T.; Okazaki, K.; Kuroda, H.; Itoh, K.; Mitsui, T.; Hori, H. Molecular cloning of Brassica rapa nitrilases and their expression during clubroot development (2007), Mol. Plant Pathol., 8, 623-637.
Organisms: Brassica rapa
Protein: NIT-T2 (A3QYW3) (NIT-T2; cultivar Natsumaki)
Substrates and products: 3-phenylpropionitrile + H2O -> 3-phenylpropionic acid + NH3; 4-phenylbutyronitrile + H2O -> 4-phenylbutyric acid + NH3; allyl cyanide + H2O -> prop-2-enoic acid + NH3; heptanenitrile + H2O -> heptanoic acid + NH3; indole-3-acetonitrile + H2O -> indole-3-acetic acid + NH3 (poor substrate); 3-cyano-L-alanine is no substrate
KM: 0.23 mM for 3-Phenylpropionitrile (isozyme NIT-T2, in 50 mM sodium phosphate (pH 8.0) containing 0.2% (w/v) BSA with 5 mM substrate, at 35°C); 0.34 mM for 4-phenylbutyronitrile (isozyme NIT-T2, in 50 mM sodium phosphate (pH 8.0) containing 0.2% (w/v) BSA with 5 mM substrate, at 35°C); 0.35 mM for heptanenitrile (isozyme NIT-T2, in 50 mM sodium phosphate (pH 8.0) containing 0.2% (w/v) BSA with 5 mM substrate, at 35°C); 2.12 mM for indole-3-acetonitrile (isozyme NIT-T2, in 50 mM sodium phosphate (pH 8.0) containing 0.2% (w/v) BSA with 5 mM substrate, at 35°C); 2.49 mM for allyl cyanide (isozyme NIT-T2, in 50 mM sodium phosphate (pH 8.0) containing 0.2% (w/v) BSA with 5 mM substrate, at 35°C)
kcat: 0.29 s-1 for indole-3-acetonitrile (isozyme NIT-T2, in 50 mM sodium phosphate (pH 8.0) containing 0.2% (w/v) BSA with 5 mM substrate, at 35°C); 15.8 s-1 for 4-phenylbutyronitrile (isozyme NIT-T2, in 50 mM sodium phosphate (pH 8.0) containing 0.2% (w/v) BSA with 5 mM substrate, at 35°C); 19.8 s-1 for allyl cyanide (isozyme NIT-T2, in 50 mM sodium phosphate (pH 8.0) containing 0.2% (w/v) BSA with 5 mM substrate, at 35°C); 40.8 s-1 for heptanenitrile (isozyme NIT-T2, in 50 mM sodium phosphate (pH 8.0) containing 0.2% (w/v) BSA with 5 mM substrate, at 35°C); 79.7 s-1 for 3-Phenylpropionitrile (isozyme NIT-T2, in 50 mM sodium phosphate (pH 8.0) containing 0.2% (w/v) BSA with 5 mM substrate, at 35°C)
Source tissue: root
Cloning: expressed in Escherichia coli
Purification: Ni-Sepharose Fast Flow column chromatography and Sephadex G-15 gel filtration
Names used: NIT-T2 (isozyme)

Jenrich, R.; Trompetter, I.; Bak, S.; Olsen, C.E.; Moller, B.L.; Piotrowski, M. Evolution of heteromeric nitrilase complexes in Poaceae with new functions in nitrile metabolism (2007), Proc. Natl. Acad. Sci. USA, 104, 18848-18853.
Organisms: Sorghum bicolor
Substrates and products: 2-phenylacetonitrile + 2 H2O -> phenylacetate + NH3 (substrate for isozyme complex NIT4A/B2); 4-hydroxyphenylacetonitrile + H2O -> 4-hydroxyphenylacetic acid + NH3 (substrate for isozyme complex NIT4A/B2); 6-heptenenitrile + H2O -> 6-heptenoic acid + NH3 (substrate for isozyme NIT4A/B2); indole-3-acetonitrile + H2O -> indol-3-acetic acid + NH3 (substrate for isozyme complex NIT4A/B2); recombinant NIT4 isozymes NIT4A, NIT4B1, and NIT4B2 do not hydrolyze 3-cyano-L-alanine, benzonitrile, 4-hydroxybenzonitrile, butyronitrile, and 4-pentenenitrile
Molecular weight: 40000 Da (recombinant isozyme NIT4A, SDS-PAGE); 42000 Da (recombinant isozyme NIT4B2, SDS-PAGE)
Cloning: expressed in Escherichia coli BL21 CodonPlus (DE3) RIL cells
Purification: ammonium sulfate precipitation and Ni-NTA column chromatography
Names used: NIT4A/B1 (active isozyme complex); NIT4A/B2 (actice isozyme complex)

Banerjee, A.; Dubey, S.; Kaul, P.; Barse, B.; Piotrowski, M.; Banerjee, U.C. enantioselective nitrilase from Pseudomonas putida: cloning, heterologous expression, and bioreactor studies (2008), Mol. Biotechnol., 41, 35-41.
Organisms: Pseudomonas putida
Substrates and products: 2 (R,S)-mandelonitrile + 4 H2O -> (R)-mandelic acid + NH3 + (S)-mandelonitrile
Specific activity: 1.26 µmol/min/mg (pH 7.5)
pH optimum: 7.5
Cloning: expression in Escherichia coli
Purification: recombinant enzyme
Application: synthesis (synthesis of (R)-mandelic acid from (R,S)-mandelonitrile by use of Escherichia coli overexpressing the enzyme in a bioreactor. After a single batch reaction, (R)-mandelic acid can be obtained with 87% yield and 99.99% enantiomeric excess)

Luo, H.; Fan, L.; Chang, Y.; Ma, J.; Yu, H.; Shen, Z. Gene cloning, overexpression, and characterization of the nitrilase from Rhodococcus rhodochrous tg1-A6 in E. coli (2008), Appl. Biochem. Biotechnol., 160, 393-400.
Organisms: Rhodococcus rhodochrous, Rhodococcus rhodochrous tg1-A6
Protein: A4LA85 [Rhodococcus rhodochrous, Rhodococcus rhodochrous tg1-A6]
Substrates and products: 3-cyanopyridine + 2 H2O -> nicotinic acid + NH3 (about 50% activity compared to acrylonitrile) [Rhodococcus rhodochrous, Rhodococcus rhodochrous tg1-A6]; 3-cyanopyridine + 2 H2O -> pyridine 3-carboxylic acid + NH3 (50% of the activity with acrylonitrile) [Rhodococcus rhodochrous, Rhodococcus rhodochrous tg1-A6]; acrylonitrile + 2 H2O -> acrylic acid + NH3 (best substrate) [Rhodococcus rhodochrous]; acrylonitrile + H2O -> acrylic acid + NH3 (100% activity, the optimum substrate concentration is 225 mM acrylonitrile) [Rhodococcus rhodochrous, Rhodococcus rhodochrous tg1-A6]; aminoacetonitrile + 2 H2O -> aminoacetic acid + NH3 (25% of the activity with acrylonitrile) [Rhodococcus rhodochrous]; aminoacetonitrile + H2O -> ? (about 30% activity compared to acrylonitrile) [Rhodococcus rhodochrous]; glycolonitrile + 2 H2O -> glycolic acid + NH3 (40% of the activity with acrylonitrile) [Rhodococcus rhodochrous]; glycolonitrile + H2O -> ? (about 40% activity compared to acrylonitrile) [Rhodococcus rhodochrous]; iminodiacetonitrile + 2 H2O -> iminodiacetic acid + 2 NH3 (about 25% activity compared to acrylonitrile) [Rhodococcus rhodochrous, Rhodococcus rhodochrous tg1-A6]; iminodiacetonitrile + 2 H2O -> iminodiacetic acid + 2 NH3 (20% of the activity with acrylonitrile) [Rhodococcus rhodochrous, Rhodococcus rhodochrous tg1-A6]
Subunits: x * 42000, SDS-PAGE [Rhodococcus rhodochrous]; x * 42000, recombinant enzyme, SDS-PAGE [Rhodococcus rhodochrous]
Molecular weight: 42000 Da (SDS-PAGE) [Rhodococcus rhodochrous]
pH optimum: 7 (assay at) [Rhodococcus rhodochrous]; 8 (recombinant nitrilase) [Rhodococcus rhodochrous]
Temperature optimum: 25 °C (assay at) [Rhodococcus rhodochrous]; 45 °C (recombinant nitrilase) [Rhodococcus rhodochrous]
Cloning: cloned into expression vector pET-28a and expressed in Escherichia coli strain BL21(DE3) [Rhodococcus rhodochrous]; DNA and amino acid sequence determination and analysis, expression in Escherichia coli strain BL21(DE3) under the control of T7 lac promoter using pET-28a to give pET-Nit, lactose is best as inducer in different media, method optimization [Rhodococcus rhodochrous]

Chmura, A.; Shapovalova, A.A.; van Pelt, S.; van Rantwijk, F.; Tourova, T.P.; Muyzer, G.; Sorokin, D.Y. Utilization of arylaliphatic nitriles by haloalkaliphilic Halomonas nitrilicus sp. nov. isolated from soda soils (2008), Appl. Microbiol. Biotechnol., 81, 371-378.
Organisms: Halomonas nitrilica
Substrates and products: 2-phenylpropionitrile + 2 H2O -> 2-phenylpropionic acid + NH3; acrylonitrile + H2O -> acrylic acid + NH3; benzonitrile + 2 H2O -> benzoic acid + NH3; mandelonitrile + 2 H2O -> (R)-mandelic acid + NH3 (product: 95% enantiomeric excess for (R)-isoform); phenylacetonitrile + 2 H2O -> phenylacetate + NH3; phenylglycinonitrile + H2O -> phenylglycine + NH3

Barglow, K.T.; Saikatendu, K.S.; Bracey, M.H.; Huey, R.; Morris, G.M.; Olson, A.J.; Stevens, R.C.; Cravatt, B.F. Functional proteomic and structural insights into molecular recognition in the nitrilase family enzymes (2008), Biochemistry, 47, 13514-13523.
Organisms: Mus musculus
Protein: isoform Nit2
Variants: C191A (decrease/loss of labeling for activity-based proteomics probes); F154A (decrease/loss of labeling for activity-based proteomics probes); F164A (decrease/loss of labeling for activity-based proteomics probes); F192A (decrease/loss of labeling for activity-based proteomics probes); F217A (decrease/loss of labeling for activity-based proteomics probes); Y192R (increase in labeling with proteomics probe Leu-Glu-alpha-CA probe)
Crystal structure: isoform Nit2, to 1.4 A resolution. Modeling of activity-based proteomics probes Leu-Arg-alpha-chloroacetamide and Leu-Glu-alpha-chloroacetamide probes into the mNit2 active site
Cloning: expression in Escherichia coli
Purification: recombinant enzyme
Names used: NIT2

Zhang, H.; Hou, Y.J.; Han, S.Y.; Zhang, E.C.; Huebner, K.; Zhang, J. Mammalian nitrilase 1 homologue Nit1 is a negative regulator in T cells (2009), Int. Immunol., 21, 691-703.
Organisms: Mus musculus
Protein: isoform Nit1
Source tissue: T-lymphocyte
Variants: Nit1-deficient T-lymphocytes of knock-out mice can undergo apoptosis induced by DNA damage due to irradiation and chemical treatment. Apoptosis induced by Fas or Ca2+ signals appears to be compromised. Nit1 deficiency results in T-lymphocyte hyperproliferative responses induced by T-lymphocyte receptor stimulation. The expressions of T-lymphocyte activation markers are elevated in Nit1-/- T-lymphocytes. There is a spontaneous cell cycle entry and enhanced cell cycle progression in Nit1-/- T-lymphocytes

Kaul, P.; Banerjee, U.C. Predicting enzyme behavior in nonconventional media: correlating nitrilase function with solvent properties (2008), J. Ind. Microbiol. Biotechnol., 35, 713-720.
Organisms: Alcaligenes faecalis, Alcaligenes faecalis MTCC 126
Substrates and products: 2 (R,S)-mandelonitrile + 4 H2O -> (R)-mandelic acid + NH3 + (S)-mandelonitrile [Alcaligenes faecalis, Alcaligenes faecalis MTCC 126]
Organic solvents: Acetone (extent of nitrile hydrolysis and enantiomeric purity of product are significantly enhanced in the range of 5-15%) [Alcaligenes faecalis]; dimethyl acetamide (extent of nitrile hydrolysis and enantiomeric purity of product are significantly enhanced at 5%) [Alcaligenes faecalis]; dimethyl formamide (extent of nitrile hydrolysis and enantiomeric purity of product are significantly enhanced in the range of 5-25%) [Alcaligenes faecalis]; dimethyl sulfoxide (signifantly enhances the synthetic potential of the enzyme as well as its enantioselectivity. Extent of nitrile hydrolysis and enantiomeric purity of product are significantly enhanced in the range of 525%) [Alcaligenes faecalis]; dioxane (extent of nitrile hydrolysis and enantiomeric purity of product are significantly enhanced in the range of 5-10%) [Alcaligenes faecalis]; Ethanol (extent of nitrile hydrolysis and enantiomeric purity of product are significantly enhanced in the range of 5-20%) [Alcaligenes faecalis]; isopropanol (extent of nitrile hydrolysis and enantiomeric purity of product are significantly enhanced in the range of 5-15%) [Alcaligenes faecalis]; Methanol (extent of nitrile hydrolysis and enantiomeric purity of product are significantly enhanced in the range of 5-20%) [Alcaligenes faecalis]; addition of organic solvent up to 10%-20% leads to an enhancement in reaction rate, any further increase beyond the critical concentration in the latter leads to the decrease in catalytic efficiency of the enzyme. The solvent dielectric constant shows a linear correlation with the critical concentration of the solvent used and the extent of nitrile hydrolysis. Unlike alcohols, the reaction rate in case of aprotic solvents can be linearly correlated to solvent log P. The affinity of the enzyme for its substrate is highly dependent upon the aprotic solvent used [Alcaligenes faecalis]; N-methyl pyrrolidone (addition results in decreased rate of hydrolysis) [Alcaligenes faecalis]; n-propanol (extent of nitrile hydrolysis and enantiomeric purity of product are significantly enhanced in the range of 5-15%) [Alcaligenes faecalis]; N-vinyl pyrrolidone (addition results in decreased rate of hydrolysis) [Alcaligenes faecalis]; Pyridine (addition results in decreased rate of hydrolysis) [Alcaligenes faecalis]; tetrahydrofuran (addition results in decreased rate of hydrolysis) [Alcaligenes faecalis]

Ankati, H.; Zhu, D.; Yang, Y.; Biehl, E.R.; Hua, L. Asymmetric synthesis of both antipodes of beta-hydroxy nitriles and beta-hydroxy carboxylic acids via enzymatic reduction or sequential reduction/hydrolysis (2009), J. Org. Chem., 74, 1658-1662.
Organisms: Bradyrhizobium japonicum, Bradyrhizobium japonicum USDA 110
Protein: strain USDA110 [Bradyrhizobium japonicum, Bradyrhizobium japonicum USDA 110]
Substrates and products: (3S)-3-(2,4-difluorophenyl)-3-hydroxypropanenitrile + H2O -> (3S)-3-(2,4-difluorophenyl)-3-hydroxypropanoic acid + NH3 (91% yield, 99% enantiomeric excess) [Bradyrhizobium japonicum, Bradyrhizobium japonicum USDA 110]; (3S)-3-(3-methoxyphenyl)-3-hydroxypropanenitrile + H2O -> (3S)-3-(3-methoxyphenyl)-3-hydroxypropanoic acid + NH3 (88% yield, 95% enantiomeric excess) [Bradyrhizobium japonicum, Bradyrhizobium japonicum USDA 110]; (3S)-3-(3-nitrophenyl)-3-hydroxypropanenitrile + H2O -> (3S)-3-(3-nitrophenyl)-3-hydroxypropanoic acid + NH3 (88% yield, 99% enantiomeric excess) [Bradyrhizobium japonicum, Bradyrhizobium japonicum USDA 110]; (3S)-3-(4-bromophenyl)-3-hydroxypropanenitrile + H2O -> (3S)-3-(4-bromophenyl)-3-hydroxypropanoic acid + NH3 (89% yield, 99% enantiomeric excess) [Bradyrhizobium japonicum, Bradyrhizobium japonicum USDA 110]; (3S)-3-(4-chlorophenyl)-3-hydroxypropanenitrile + H2O -> (3S)-3-(4-chlorophenyl)-3-hydroxypropanoic acid + NH3 (92% yield, 99% enantiomeric excess) [Bradyrhizobium japonicum, Bradyrhizobium japonicum USDA 110]; (3S)-3-(4-cyanophenyl)-3-hydroxypropanenitrile + H2O -> (3S)-3-(4-cyanophenyl)-3-hydroxypropanoic acid + NH3 (92% yield, 95% enantiomeric excess) [Bradyrhizobium japonicum]; (3S)-3-(4-fluorophenyl)-3-hydroxypropanenitrile + H2O -> (3S)-3-(4-fluorophenyl)-3-hydroxypropanoic acid + NH3 (93% yield, 99% enantiomeric excess) [Bradyrhizobium japonicum]; (3S)-3-(4-methoxyphenyl)-3-hydroxypropanenitrile + H2O -> (3S)-3-(4-methoxyphenyl)-3-hydroxypropanoic acid + NH3 (91% yield, 99% enantiomeric excess) [Bradyrhizobium japonicum]; (3S)-3-(4-methylphenyl)-3-hydroxypropanenitrile + H2O -> (3S)-3-(4-methylphenyl)-3-hydroxypropanoic acid + NH3 (91% yield, 99% enantiomeric excess) [Bradyrhizobium japonicum]; (3S)-3-(4-nitrophenyl)-3-hydroxypropanenitrile + H2O -> (3S)-3-(4-nitrophenyl)-3-hydroxypropanoic acid + NH3 (87% yield, 97% enantiomeric excess) [Bradyrhizobium japonicum]; (3S)-3-hydroxy-3-phenylpropanenitrile + H2O -> (3S)-3-hydroxy-3-phenylpropanoic acid + NH3 (90% yield, 99% enantiomeric excess) [Bradyrhizobium japonicum]
Application: synthesis (synthesis of beta-hydroxy carboxylic acids with high yield and optical purity by reudction of aromatic beta-ketonitriles with recombinant carbonyl reductase and nitrilase-catalyzed hydrolysis) [Bradyrhizobium japonicum]